Category: 7BS orphan methyltransferases
Organism: Homo sapiens
Source: HGNC, mainclass

Members (9):
- CIAPIN1, FASN, GSTCD, METTL17, METTL24, METTL25, METTL25B, METTL26, METTL27